Pathway figure: Involvement of the IRE1Alpha-XBP1 Pathway and XBP1s-Dependent Transcriptional Reprogramming in Metabolic Diseases
Paper: Involvement of the IRE1α-XBP1 Pathway and XBP1s-Dependent Transcriptional Reprogramming in Metabolic Diseases. Rong Wu, et al. DNA Cell Biol. 2015 Jan 1;34(1):6-18. PMC4281841, F4
Possible Homo sapiens genes, matched automatically to the figure's text: TNN, NFKB1, VCAM1, TNXB, CXCL8, TNC, TNR, ICAM1

Caption: XBP1s in vascular diseases. XBP1s mediates macrophage cell death, foam cell formation, and IL-8 and TNFα up-expression. XBP1s attenuates NF-κB, VCAM-1, and ICAM-1 expression in retinal vascular endothelial cells. XBP1s induces endothelial cell apoptosis, autophagy and proliferation, and increases cell size. XBP1s results in smooth muscle cell calcification. These different cellular events are involved in vascular diseases, including atherosclerotic initiation and progression and tissue and organ ischemia. ICAM-1, intercellular adhesion molecule-1; IL-8, interleukin-8; TNFα, tumor necrosis factor alpha; VCAM-1, vascular cell adhesion molecule-1.
